Regulon: Aave_3515 regulon
Species: Acidovorax avenae subsp. citrulli AAC00-1
Database: RegPrecise 3
Regulator family: GntR/Others
Regulator locus tag: Aave_3515
Regulog: Aave_3515 - Comamonadaceae
Regulator type: Transcription factor
Size: 6 genes in 2 operons
Method: comparative genomics reconstruction; positions are relative to the first gene's start codon

Regulated operons:
- Aave_3515. Sites: CATTGATGAATCATC at -219 (score 3.6); AATTGTTGAACAATT at -198 (score 5.3). Genes: Aave_3515: Transcriptional regulator, GntR family.
- COG2814-COG1540-COG4336-alhAB-alhC. Sites: AATTGTTCAACAATT at -74 (score 5.3); GATGATTCATCAATG at -53 (score 3.6). Genes: COG2814 (Aave_3514): Major facilitator family transporter; COG1540 (Aave_3513): Uncharacterized proteins, homologs of lactam utilization protein B; COG4336 (Aave_3512): hypothetical protein possibly connected to lactam utilization and allophanate hydrolase; alhAB (Aave_3511): Putative allophanate hydrolase 2, subunits 1 and 2 fusion (EC 3.5.1.54); alhC (Aave_3510): Urea carboxylase (EC 6.3.4.6).
